Relations of Homo sapiens LINC00957 in Comparative Toxicogenomics Database, through Pathway Commons

LINC00957 is affected by aflatoxin B1 [PMID 27153756]; benzo[a]pyrene [PMID 27901495]; butan-1-ol [PMID 29432896]; nickel atom [PMID 24768652, 25583101]; valproic acid [PMID 29154799].